Tolbutamide
Mus musculus, Comparative Toxicogenomics Database, MeSH D014044

Tolbutamide results in increased expression of protein:
- Hk1, Slc2a1 (PMID 11835228)

Tolbutamide affects the secretion of protein:
- Ins1 (PMID 9366569)

Tolbutamide results in increased expression of mRNA:
- Slc2a1 (PMID 11835228)

Interactions in context:
- CYP2C23 protein results in increased metabolism of Tolbutamide (PMID 30503582)
- [CYP2C23 protein results in increased metabolism of Tolbutamide] which results in increased chemical synthesis of 4'-hydroxytolbutamide (PMID 30503582)
- CYP2C39 protein results in increased metabolism of Tolbutamide (PMID 30503582)
- [CYP2C39 protein results in increased metabolism of Tolbutamide] which results in increased chemical synthesis of 4'-hydroxytolbutamide (PMID 30503582)
- CYP2C40 protein results in increased metabolism of Tolbutamide (PMID 30503582)
- [CYP2C40 protein results in increased metabolism of Tolbutamide] which results in increased chemical synthesis of 4'-hydroxytolbutamide (PMID 30503582)
- CYP2C50 protein results in increased metabolism of Tolbutamide (PMID 30503582)
- [CYP2C50 protein results in increased metabolism of Tolbutamide] which results in increased chemical synthesis of 4'-hydroxytolbutamide (PMID 30503582)
- CYP2C54 protein results in increased metabolism of Tolbutamide (PMID 30503582)
- [CYP2C54 protein results in increased metabolism of Tolbutamide] which results in increased chemical synthesis of 4'-hydroxytolbutamide (PMID 30503582)
- CYP2C55 protein results in increased metabolism of Tolbutamide (PMID 30503582)
- [CYP2C55 protein results in increased metabolism of Tolbutamide] which results in increased chemical synthesis of 4'-hydroxytolbutamide (PMID 30503582)
- CYP2C65 protein results in increased metabolism of Tolbutamide (PMID 30503582)
- [CYP2C65 protein results in increased metabolism of Tolbutamide] which results in increased chemical synthesis of 4'-hydroxytolbutamide (PMID 30503582)
- CYP2C66 protein results in increased metabolism of Tolbutamide (PMID 30503582)
- [CYP2C66 protein results in increased metabolism of Tolbutamide] which results in increased chemical synthesis of 4'-hydroxytolbutamide (PMID 30503582)
- CYP2C67 protein results in increased metabolism of Tolbutamide (PMID 30503582)
- [CYP2C67 protein results in increased metabolism of Tolbutamide] which results in increased chemical synthesis of 4'-hydroxytolbutamide (PMID 30503582)
- CYP2C68 protein results in increased metabolism of Tolbutamide (PMID 30503582)
- [CYP2C68 protein results in increased metabolism of Tolbutamide] which results in increased chemical synthesis of 4'-hydroxytolbutamide (PMID 30503582)
- CYP2C69 protein results in increased metabolism of Tolbutamide (PMID 30503582)
- [CYP2C69 protein results in increased metabolism of Tolbutamide] which results in increased chemical synthesis of 4'-hydroxytolbutamide (PMID 30503582)
- CYP2C70 protein results in increased metabolism of Tolbutamide (PMID 30503582)
- [CYP2C70 protein results in increased metabolism of Tolbutamide] which results in increased chemical synthesis of 4'-hydroxytolbutamide (PMID 30503582)
- [Tolbutamide co-treated with FR900359] inhibits the reaction [Glucose results in increased secretion of INS1 protein] (PMID 37217659)
- Tolbutamide inhibits the reaction [arsenite inhibits the reaction [Glucose results in increased secretion of INS1 protein]] (PMID 31332465)
- Tolbutamide inhibits the reaction [dimethylarsinous acid inhibits the reaction [Glucose results in increased secretion of INS1 protein]] (PMID 31332465)
- Tolbutamide inhibits the reaction [methylarsonite inhibits the reaction [Glucose results in increased secretion of INS1 protein]] (PMID 31332465)
- Tolbutamide promotes the reaction [Glucose results in increased secretion of INS1 protein] (PMID 31332465)

Effects on cell and tissue processes:
- Diazoxide inhibits the reaction [Tolbutamide results in increased apoptotic DNA fragmentation], in Insulin-Secreting Cells, Cells, Cultured (PMID 9837930)
- Tolbutamide results in increased apoptotic DNA fragmentation, in Insulin-Secreting Cells, Cells, Cultured (PMID 9837930)
- Tolbutamide results in increased apoptotic process, in Insulin-Secreting Cells, Cells, Cultured (PMID 9837930)
- Tolbutamide results in increased calcium-mediated signaling, in Insulin-Secreting Cells, Cells, Cultured (PMID 9837930)
- Glucose inhibits the reaction [[Tolbutamide affects regulation of membrane potential] which affects the secretion of INS1 protein], in Islets of Langerhans (PMID 9366569)
- Tolbutamide affects regulation of membrane potential, in Islets of Langerhans (PMID 9366569)
- [Tolbutamide affects regulation of membrane potential] which affects the secretion of INS1 protein, in Islets of Langerhans (PMID 9366569)
